A microbial biotransformation rule
Aerobic Likelihood: Likely
EAWAG-BBD Reaction(s):
- N,N-diethyl-3-(hydroxymethyl)benzamide (CCN(CC)C(=O)c1cccc(CO)c1) => N,N-diethyl-3-formylbenzamide (CCN(CC)C(=O)c1cccc(C=O)c1) + 2H++2e-; catalysed by N,N-diethyl-3-(hydroxy-methyl)benzamide dehydrogenase (EC 1.1.-.-); reference: Helbling DE, Hollender J, Kohler HP, Singer H, Fenner K. Environ Sci Technol (2010) 44(17): 6621-7.
- Benzyl alcohol (OCc1ccccc1) + NAD+ => Benzaldehyde (O=Cc1ccccc1) + NADH + H+; catalysed by benzyl alcohol dehydrogenase (EC 1.1.1.90); reference: Shaw JP, Rekik M, Schwager F, Harayama S. J Biol Chem (1993) 268(15): 10842-50.
- cis-3-Chloro-2-propene-1-ol (OC\C=C/Cl) + NAD+ => cis-3-Chloroallyl aldehyde (Cl\C=C/C=O) + NADH + H+; catalysed by alcohol dehydrogenase (EC 1.1.1.1); reference: Poelarends GJ, Wilkens M, Larkin MJ, van Elsas JD, Janssen DB. Appl Environ Microbiol (1998) 64(8): 2931-6.
- trans-3-Chloro-2-propene-1-ol (OC\C=C\Cl) + NAD+ => trans-3-Chloroallyl aldehyde (Cl\C=C\C=O) + NADH + H+; catalysed by alcohol dehydrogenase (EC 1.1.1.1); reference: Poelarends GJ, Wilkens M, Larkin MJ, van Elsas JD, Janssen DB. Appl Environ Microbiol (1998) 64(8): 2931-6.
- 2-Chloroethanol + cytochrome cL => Chloroacetaldehyde + reduced cytochrome cL; catalysed by methanol dehydrogenase (EC 1.1.2.7); reference: Xia Z, Dai W, Zhang Y, White SA, Boyd GD, Mathews FS. J Mol Biol (1996) 259(3): 480-501.
- 2,2-bis(4'-Chlorophenyl)ethanol (DDOH) (OCC(c1ccc(Cl)cc1)c1ccc(Cl)cc1) + H2O => bis(4'-Chlorophenyl)acetate (DDA) ([O-]C(=O)C(c1ccc(Cl)cc1)c1ccc(Cl)cc1) + 2H+ + 2e- + 3H+ + 2e-; catalysed by no enzyme named; via [bis(4'-Chlorophenyl)ethanal]; rule bt0003: Aldehyde to Carboxylate; reference: Matsumura, F., & Benezet, H. (1978). Microbial Degradation of Insecticides. In Ttill, I. R., & Wright, S. R. L., Pesticide Microbiology (p. 640). New York: Academic Press.
- Citronellol (CC(CCO)CCC=C(C)C) + NAD+ => Citronellal (CC(CCC=C(C)C)CC=O) + NADH + H+; catalysed by citronellol dehydrogenase (EC 1.1.-.-); reference: Hoschle B, Gnau V, Jendrossek D. Microbiology (2005) 151(Pt 11): 3649-56.
- p-Cumic alcohol (CC(C)c1ccc(CO)cc1) + NAD+ => p-Cumic aldehyde (CC(C)c1ccc(C=O)cc1) + NADH + H+; catalysed by p-cumic alcohol dehydrogenase (EC 1.1.1.-); reference: Eaton RW. J Bacteriol (1997) 179(10): 3171-80.
- 2,3-Dihydroxy-2-methyl propionate (CC(O)(CO)C([O-])=O) + H2O => 2-Hydroxy-2-methyl-1,3-dicarbonate (CC(O)(C([O-])=O)C([O-])=O) + 2H+ + 2e- + 3H+ + 2e-; catalysed by no enzyme named; via [2-Formyl-2-hydroxypropionate]; rule bt0003: Aldehyde to Carboxylate; reference: Steffan RJ, McClay K, Vainberg S, Condee CW, Zhang D. Appl Environ Microbiol (1997) 63(11): 4216-22.
- 1-Dodecanol (CCCCCCCCCCCCO) + NAD+ => Dodecanal (CCCCCCCCCCCC=O) + NADH + H+; catalysed by alcohol dehydrogenase (EC 1.1.1.1); reference: van Beilen JB, Eggink G, Enequist H, Bos R, Witholt B. Mol Microbiol (1992) 6(21): 3121-36.
- Ethanol (CCO) + NADP+ => Acetaldehyde + NADPH + H+; catalysed by NADP-dependent alcohol dehydrogenase (EC 1.1.1.71); reference: Nosova T, Jousimies-Somer H, Kaihovaara P, Jokelainen K, Heine R, Salaspuro M. Alcohol Clin Exp Res (1997) 21(3): 489-94.
- Furfuryl alcohol (OCC1=CC=CO1) + NAD+ => Furfural (O=Cc1ccco1) + NADH + H+; catalysed by furfuryl alcohol dehydrogenase (EC 1.1.1.-); reference: Gutierrez T, Ingram LO, Preston JF. J Biotechnol (2006) 121(2): 154-64.
- Geraniol (CC(C)=CCC\C(C)=C\CO) + NAD(P)+ => Geranial (CC(C)=CCC\C(C)=C\C=O) + NAD(P)H + H+; catalysed by geraniol dehydrogenase (EC 1.1.1.183); reference: Hoschle B, Jendrossek D. Microbiology (2005) 151(Pt 7): 2277-83.
- 1-Hydroxy-4,4-dimethylpentan-3-one (CC(C)(C)C(=O)CCO) => 4,4-Dimethyl-3-oxopentanal (CC(C)(C)C(=O)CC=O) + 2H+ + 2e-; catalysed by 1-hydroxy-4,4-dimethylpentan-3-one dehydrogenase (EC 1.1.-.-); reference: Solano-Serena F, Marchal R, Heiss S, Vandecasteele JP. J Appl Microbiol (2004) 97(3): 629-39.
- 3-Hydroxybenzyl alcohol (OCc1cccc(O)c1) + NAD+ => 3-Hydroxybenzaldehyde (Oc1cccc(C=O)c1) + NADH + H+; catalysed by benzyl alcohol dehydrogenase (EC 1.1.1.90); reference: Keat MJ, Hopper DJ. Biochem J (1978) 175(2): 659-67.
- 6-Hydroxyhexanoate (OCCCCCC([O-])=O) + NAD+ => 6-Oxohexanoate ([O-]C(=O)CCCCC=O) + NADH + H+; catalysed by 6-hydroxyhexanoate dehydrogenase (EC 1.1.1.258); reference: Donoghue NA, Trudgill PW. Eur J Biochem (1975) 60(1): 1-7.
- 1-Hydroxymethylnaphthalene (OCc1cccc2ccccc12) + NAD+ => 1-Naphthaldehyde (O=Cc1cccc2ccccc12) + NADH + H+; catalysed by alcohol dehydrogenase (EC 1.1.1.1); reference: Mahajan MC, Phale PS, Vaidyanathan CS. Arch Microbiol (1994) 161(5): 425-33.
- 2-Hydroxymethylnaphthalene (OCc1ccc2ccccc2c1) + NAD+ => 2-Naphthaldehyde (O=Cc1ccc2ccccc2c1) + NADH + H+; catalysed by alcohol dehydrogenase (EC 1.1.1.1); reference: Mahajan MC, Phale PS, Vaidyanathan CS. Arch Microbiol (1994) 161(5): 425-33.
- 2,2-bis(4-Hydroxyphenyl)-1-propanol (CC(CO)(c1ccc(O)cc1)c1ccc(O)cc1) + H2O => 2,2-bis(4-Hydroxyphenyl)-1-propanoate (CC(C([O-])=O)(c1ccc(O)cc1)c1ccc(O)cc1) + 2H+ + 2e- + 2H+ + 2e-; catalysed by no enzyme named; via [2,2-bis(4-Hydroxyphenyl)-1-propanal]; rule bt0003: Aldehyde to Carboxylate; reference: Spivack J, Leib TK, Lobos JH. J Biol Chem (1994) 269(10): 7323-9.
- 4-Hydroxytoluene (Cc1ccc(O)cc1) + H2O + acceptor + H2O + acceptor => 4-Hydroxybenzaldehyde (Oc1ccc(C=O)cc1) + 2e- + 2H+ + reduced acceptor + 2e- + 2H+ + reduced acceptor; catalysed by 4-cresol dehydrogenase (EC 1.17.99.1); via [4-hydroxybenzyl alcohol]; rule bt0036: aromatic Methyl to primary Alcohol; reference: McIntire W, Singer TP, Smith AJ, Mathews FS. Biochemistry (1986) 25(20): 5975-81.
- Methanol (CO) + cytochrome cL => Formaldehyde (C=O) + reduced cytochrome cL; catalysed by methanol dehydrogenase (EC 1.1.2.7); reference: Xia Z, Dai W, Zhang Y, White SA, Boyd GD, Mathews FS. J Mol Biol (1996) 259(3): 480-501.
- 2-Methyl-2-hydroxy-1-propanol (CC(C)(O)CO) => 2-Methyl-2-hydroxypropanal (CC(C)(O)C=O) + 2H+ + 2e-; catalysed by 2-methyl-1,2-propanediol dehydrogenase (EC 1.1.-.-); reference: Lopes Ferreira N, Labbe D, Monot F, Fayolle-Guichard F, Greer CW. Microbiology (2006) 152(Pt 5): 1361-74.
- 2-Methylbenzyl alcohol (Cc1ccccc1CO) + NAD+ => 2-Methylbenzaldehyde (Cc1ccccc1C=O) + NADH + H+; catalysed by benzyl alcohol dehydrogenase (EC 1.1.1.90); reference: Jorgensen C, Nielsen B, Jensen BK, Mortensen E. Biodegradation (1995) 6(2): 141-6.
- 3-Methylbenzyl alcohol (Cc1cccc(CO)c1) + NAD+ => 3-Methylbenzaldehyde (Cc1cccc(C=O)c1) + NADH + H+; catalysed by benzyl alcohol dehydrogenase (EC 1.1.1.90); reference: Katagiri M, Takemori S, Nakazawa K, Suzuki H, Akagi K. Biochim Biophys Acta (1967) 139(1): 173-6.
- p-Methylbenzyl alcohol (Cc1ccc(CO)cc1) + NAD+ => p-Tolualdehyde (Cc1ccc(C=O)cc1) + NADH + H+; catalysed by benzyl alcohol dehydrogenase (EC 1.1.1.90); reference: Biegert T, Altenschmidt U, Eckerskorn C, Fuchs G. Arch Microbiol (1995) 163(6): 418-23.
- Myrtenol (CC1(C)C2CC1C(CO)=CC2) => Myrtenal (CC1(C)C2CC1C(C=O)=CC2) + 2H+ + 2e-; catalysed by myrtenol dehydrogenase (EC 1.1.-.-); reference: Savithiry N, Gage D, Fu W, Oriel P. Biodegradation (1998) 9(5): 337-41.
- 1-Octanol (CCCCCCCCO) + NAD+ => 1-Octanal (CCCCCCCC=O) + NADH + H+; catalysed by alcohol dehydrogenase (EC 1.1.1.1); reference: van Beilen JB, Eggink G, Enequist H, Bos R, Witholt B. Mol Microbiol (1992) 6(21): 3121-36.
- Perillyl alcohol (CC(=C)C1CCC(CO)=CC1) + NAD+ => Perillyl aldehyde (CC(=C)C1CCC(C=O)=CC1) + NADH + H+; catalysed by perillyl alcohol dehydrogenase (EC 1.1.1.144); reference: Ballal NR, Bhattacharyya PK, Rangachari PN. Biochem Biophys Res Commun (1966) 23(4): 473-8.
- 3-Phenoxylbenzyl alcohol (OCc1cccc(Oc2ccccc2)c1) => 3-Phenoxybenzaldehyde (O=Cc1cccc(Oc2ccccc2)c1) + 2e- + 2H+; catalysed by 3-phenoxybenzylalcohol dehydrogenase (EC 1.1.-.-); reference: Maloney SE, Maule A, Smith AR. Appl Environ Microbiol (1988) 54(11): 2874-6.
- Pivalate (CC(C)(C)C([O-])=O) + 2H2O => Dimethylmalonate (CC(C)(C([O-])=O)C([O-])=O) + 7H+ + 6e-; catalysed by no enzyme named; rule bt0332: aliphatic Methyl [H0] to primary Alcohol; rule bt0003: Aldehyde to Carboxylate; reference: Probian C, Wulfing A, Harder J. Appl Environ Microbiol (2003) 69(3): 1866-70.
- 4-Pyridoxate (Cc1ncc(CO)c(C([O-])=O)c1O) + FAD => 2-Methyl-3-hydroxy-5-formylpyridine-4-carboxylate (Cc1ncc(C=O)c(C([O-])=O)c1O) + FADH2; catalysed by 4-pyridoxate dehydrogenase (EC 1.1.99.-); reference: Nelson MJ, Snell EE. J Biol Chem (1986) 261(32): 15115-20.
- Pyridoxine (Cc1ncc(CO)c(CO)c1O) + FAD => Isopyridoxal (Cc1ncc(C=O)c(CO)c1O) + FADH2; catalysed by pyridoxine 5-dehydrogenase (EC 1.1.99.9); reference: Nelson MJ, Snell EE. J Biol Chem (1986) 261(32): 15115-20.
- Pyridoxine (Cc1ncc(CO)c(CO)c1O) + FAD => Pyridoxal (Cc1ncc(CO)c(C=O)c1O) + FADH2; catalysed by pyridoxine 4-dehydrogenase (EC 1.1.1.65); reference: Nelson MJ, Snell EE. J Biol Chem (1986) 261(32): 15115-20.
- Pyridoxine (Cc1ncc(CO)c(CO)c1O) + O2 => Pyridoxal (Cc1ncc(CO)c(C=O)c1O) + H2O2; catalysed by pyridoxine 4-oxidase (EC 1.1.3.12); reference: Sundaram TK, Snell EE. J Biol Chem (1969) 244(10): 2577-84.
- 4-Sulfobenzyl alcohol (OCc1ccc(cc1)S([O-])(=O)=O) + NAD+ => 4-Sulfobenzaldehyde ([O-]S(=O)(=O)c1ccc(C=O)cc1) + NADH + H+; catalysed by 4-sulfobenzyl alcohol dehydrogenase (EC 1.1.1.257); reference: Junker F, Saller E, Schlafli Oppenberg HR, Kroneck PM, Leisinger T, Cook AM. Microbiology (1996) 142 ( Pt 9): 2419-27.
- Trichloroethanol (OCC(Cl)(Cl)Cl) + H2O => Trichloroacetate + 2H+ + 2e- + 3H+ + 2e-; catalysed by no enzyme named; via [2,2,2-trichloroethanal]; rule bt0003: Aldehyde to Carboxylate; reference: Newman LM, Wackett LP. Appl Environ Microbiol (1991) 57(8): 2399-402.
- 2,4,4-Trimethyl-1-pentanol (CC(CO)CC(C)(C)C) => 2,4,4-Trimethylpentanal (CC(CC(C)(C)C)C=O) + 2H+ + 2e-; catalysed by 2,4,4-trimethyl-1-pentanol dehydrogenase (EC 1.1.-.-); reference: Solano-Serena F, Marchal R, Heiss S, Vandecasteele JP. J Appl Microbiol (2004) 97(3): 629-39.
- Vanillyl alcohol (COc1cc(CO)ccc1O) + O2 => Vanillin (COc1cc(C=O)ccc1O) + H2O2; catalysed by vanillyl-alcohol oxidase (EC 1.1.3.38); reference: Mattevi A, Fraaije MW, Mozzarelli A, Olivi L, Coda A, van Berkel WJ. Structure (1997) 5(7): 907-20.
Comments:
Does NOT handle alcohols when the alcohol carbon is halogenated.
Similarities:
bt0002: secondary Alcohol --> Ketone
Enzymes whose known reactions match this rule in silico (enviLink):  (EC 1.1.-.-);  (EC 1.1.1.-); alcohol dehydrogenase (EC 1.1.1.1); all-trans-retinol dehydrogenase (NAD+) (EC 1.1.1.105); pantoate 4-dehydrogenase (EC 1.1.1.106); apiose 1-reductase (EC 1.1.1.114); 2-dehydro-3-deoxy-D-gluconate 6-dehydrogenase (EC 1.1.1.126); perillyl-alcohol dehydrogenase (EC 1.1.1.144); 21-hydroxysteroid dehydrogenase (NAD+) (EC 1.1.1.150); hexadecanol dehydrogenase (EC 1.1.1.164); 2-alkyn-1-ol dehydrogenase (EC 1.1.1.165); glycerol-3-phosphate 1-dehydrogenase (NADP+) (EC 1.1.1.177); geraniol dehydrogenase (NADP+) (EC 1.1.1.183); indole-3-acetaldehyde reductase (NADH) (EC 1.1.1.190); indole-3-acetaldehyde reductase (NADPH) (EC 1.1.1.191); long-chain-alcohol dehydrogenase (EC 1.1.1.192); coniferyl-alcohol dehydrogenase (EC 1.1.1.194); cinnamyl-alcohol dehydrogenase (EC 1.1.1.195); alcohol dehydrogenase (NADP+) (EC 1.1.1.2); glucuronolactone reductase (EC 1.1.1.20); 1,3-propanediol dehydrogenase (EC 1.1.1.202); aldose reductase (EC 1.1.1.21); farnesol dehydrogenase (NADP+) (EC 1.1.1.216); histidinol dehydrogenase (EC 1.1.1.23); 4-(hydroxymethyl)benzenesulfonate dehydrogenase (EC 1.1.1.257); 6-hydroxyhexanoate dehydrogenase (EC 1.1.1.258); glyoxylate reductase (EC 1.1.1.26); 3-methylbutanal reductase (EC 1.1.1.265); vellosimine dehydrogenase (EC 1.1.1.273); serine 3-dehydrogenase (NADP+) (EC 1.1.1.276); glycerate dehydrogenase (EC 1.1.1.29); chlorophyll(ide) b reductase (EC 1.1.1.294); 3-hydroxypropionate dehydrogenase (NADP+) (EC 1.1.1.298); homoserine dehydrogenase (EC 1.1.1.3); NADP-retinol dehydrogenase (EC 1.1.1.300); phosphonoacetaldehyde reductase (NADH) (EC 1.1.1.309); 3-hydroxyisobutyrate dehydrogenase (EC 1.1.1.31); 11-cis-retinol dehydrogenase (EC 1.1.1.315); perakine reductase (EC 1.1.1.317); 8-hydroxygeraniol dehydrogenase (EC 1.1.1.324); chanoclavine-I dehydrogenase (EC 1.1.1.332); geraniol dehydrogenase (NAD+) (EC 1.1.1.347); 3-hydroxyacyl-CoA dehydrogenase (EC 1.1.1.35); farnesol dehydrogenase (NAD+) (EC 1.1.1.354); D/L-glyceraldehyde reductase (EC 1.1.1.372); sulfolactaldehyde 3-reductase (EC 1.1.1.373); L-serine 3-dehydrogenase (NAD+) (EC 1.1.1.387); 2-methyl-1,2-propanediol dehydrogenase (EC 1.1.1.400); allyl-alcohol dehydrogenase (EC 1.1.1.54); lactaldehyde reductase (NADPH) (EC 1.1.1.55); 3-hydroxypropionate dehydrogenase (EC 1.1.1.59); 2-hydroxy-3-oxopropionate reductase (EC 1.1.1.60); 4-hydroxybutyrate dehydrogenase (EC 1.1.1.61); pyridoxine 4-dehydrogenase (EC 1.1.1.65); omega-hydroxydecanoate dehydrogenase (EC 1.1.1.66); alcohol dehydrogenase [NAD(P)+] (EC 1.1.1.71); glycerol dehydrogenase (NADP+) (EC 1.1.1.72); octanol dehydrogenase (EC 1.1.1.73); lactaldehyde reductase (EC 1.1.1.77); glyoxylate reductase (NADP+) (EC 1.1.1.79); aryl-alcohol dehydrogenase (EC 1.1.1.90); aryl-alcohol dehydrogenase (NADP+) (EC 1.1.1.91); 3-hydroxybenzyl-alcohol dehydrogenase (EC 1.1.1.97); methanol dehydrogenase (EC 1.1.2.7);  (EC 1.1.3.-); pyridoxine 4-oxidase (EC 1.1.3.12); (S)-2-hydroxy-acid oxidase (EC 1.1.3.15); choline oxidase (EC 1.1.3.17); thiamine oxidase (EC 1.1.3.23); vanillyl-alcohol oxidase (EC 1.1.3.38); nucleoside oxidase (H2O2-forming) (EC 1.1.3.39); prosolanapyrone-II oxidase (EC 1.1.3.42); paromamine 6'-oxidase (EC 1.1.3.43); 6'''-hydroxyneomycin C oxidase (EC 1.1.3.44); 5-(hydroxymethyl)furfural oxidase (EC 1.1.3.47); aryl-alcohol oxidase (EC 1.1.3.7); galactose oxidase (EC 1.1.3.9); 4-pyridoxate dehydrogenase (EC 1.1.99.-); pyridoxine 5-dehydrogenase (EC 1.1.99.9);  (EC 1.14.13.-); chlorophyllide-a oxygenase (EC 1.14.13.122); 4beta-methylsterol monooxygenase (EC 1.14.13.246); cholestanetriol 26-monooxygenase (EC 1.14.15.15); pyridoxal 5'-phosphate synthase (EC 1.4.3.5).

Rule bt0001: primary Alcohol -> Aldehyde.